MMEL1 (Homo sapiens): relations recorded in Comparative Toxicogenomics Database
This database curates links between chemicals and genes. Its gene-to-gene pairs are inferred by rule, often only because both genes are linked to the same chemical, so the cited papers may not show a direct effect.

MMEL1 has its expression controlled by MMEL1-AS1 [PMID 33656867].
MMEL1 is affected by Arsenic [PMID 25304211]; benzo[a]pyrene [PMID 27901495]; bisphenol A [PMID 25181051, 31715268]; candoxatrilat [PMID 18084312]; omapatrilat [PMID 18084312]; propanal [PMID 26079696]; sodium arsenite [PMID 34032870, 37682722]; valproic acid [PMID 25979313, 29154799]; zoledronic acid [PMID 20977926].